Reaction: S-Adenosyl-L-methionine <-> 5'-Deoxy-5'-(methylthio)adenosine + 1-Aminocyclopropane-1-carboxylate (SABIO-RK)

Arabidopsis thaliana: 1-aminocyclopropane-1-carboxylate synthase (EC 4.4.1.14), ACS2 (Q06402). Source: Biochemical diversity among the 1-amino-cyclopropane-1-carboxylate synthase isozymes encoded by the Arabidopsis gene family (PMID 12968022).
  S-Adenosyl-L-methionine => 1-Aminocyclopropane-1-carboxylate + 5'-Deoxy-5'-(methylthio)adenosine; tissue seedling; inhibited by Sinefungin, Aminoethoxyvinylglycine; recombinant; pH 8.2, 30 °C; concentration(S-Adenosyl-L-methionine) 3e-06 to 0.0002 M, Vmax 8.889e-06 M s^-1 g^-1, Ki(Aminoethoxyvinylglycine) 8e-07 M, kcat 0.5 s^-1, Km(S-Adenosyl-L-methionine) 4.5e-05 M, Ki(Sinefungin) 1.2e-05 M
Arabidopsis thaliana: 1-aminocyclopropane-1-carboxylate synthase (EC 4.4.1.14), ACS5 (Q37001). Source: Biochemical diversity among the 1-amino-cyclopropane-1-carboxylate synthase isozymes encoded by the Arabidopsis gene family (PMID 12968022).
  S-Adenosyl-L-methionine => 1-Aminocyclopropane-1-carboxylate + 5'-Deoxy-5'-(methylthio)adenosine; tissue seedling; inhibited by Aminoethoxyvinylglycine, Sinefungin; recombinant; pH 7.8, 30 °C; kcat 1.22 s^-1, Km(S-Adenosyl-L-methionine) 3.7e-05 M, Ki(Aminoethoxyvinylglycine) 6.3e-08 M, concentration(S-Adenosyl-L-methionine) 3e-06 to 0.0002 M, Ki(Sinefungin) 6.5e-07 M, Vmax 2.269e-05 M s^-1 g^-1
Arabidopsis thaliana: 1-aminocyclopropane-1-carboxylate synthase (EC 4.4.1.14), ACS4 (Q43309). Source: Biochemical diversity among the 1-amino-cyclopropane-1-carboxylate synthase isozymes encoded by the Arabidopsis gene family (PMID 12968022).
  S-Adenosyl-L-methionine => 5'-Deoxy-5'-(methylthio)adenosine + 1-Aminocyclopropane-1-carboxylate; tissue seedling; inhibited by Aminoethoxyvinylglycine, Sinefungin; recombinant; pH 7.8, 30 °C; kcat 0.47 s^-1, Vmax 8.667e-06 M s^-1 g^-1, Ki(Aminoethoxyvinylglycine) 4.2e-08 M, concentration(S-Adenosyl-L-methionine) 3e-06 to 0.0002 M, Km(S-Adenosyl-L-methionine) 1.5e-05 M, Ki(Sinefungin) 5.2e-07 M
Arabidopsis thaliana: 1-aminocyclopropane-1-carboxylate synthase (EC 4.4.1.14), ACS9 (Q9M2Y8). Source: Biochemical diversity among the 1-amino-cyclopropane-1-carboxylate synthase isozymes encoded by the Arabidopsis gene family (PMID 12968022).
  S-Adenosyl-L-methionine => 1-Aminocyclopropane-1-carboxylate + 5'-Deoxy-5'-(methylthio)adenosine; tissue seedling; inhibited by Aminoethoxyvinylglycine, Sinefungin; recombinant; pH 8, 30 °C; Ki(Sinefungin) 5.5e-07 M, Km(S-Adenosyl-L-methionine) 4e-05 M, Ki(Aminoethoxyvinylglycine) 6.8e-08 M, kcat 4.82 s^-1, concentration(S-Adenosyl-L-methionine) 3e-06 to 0.0002 M, Vmax 9.014e-05 M s^-1 g^-1
Arabidopsis thaliana: 1-aminocyclopropane-1-carboxylate synthase (EC 4.4.1.14), ACS11 (Q9S9U6). Source: Biochemical diversity among the 1-amino-cyclopropane-1-carboxylate synthase isozymes encoded by the Arabidopsis gene family (PMID 12968022).
  S-Adenosyl-L-methionine => 1-Aminocyclopropane-1-carboxylate + 5'-Deoxy-5'-(methylthio)adenosine; tissue seedling; inhibited by Sinefungin, Aminoethoxyvinylglycine; recombinant; pH 8, 30 °C; concentration(S-Adenosyl-L-methionine) 3e-06 to 0.0002 M, Vmax 7e-06 M s^-1 g^-1, Ki(Aminoethoxyvinylglycine) 4.5e-08 M, kcat 0.37 s^-1, Ki(Sinefungin) 1.5e-06 M, Km(S-Adenosyl-L-methionine) 2.5e-05 M
Arabidopsis thaliana: 1-aminocyclopropane-1-carboxylate synthase (EC 4.4.1.14), ACS6 (Q9SAR0). Source: Biochemical diversity among the 1-amino-cyclopropane-1-carboxylate synthase isozymes encoded by the Arabidopsis gene family (PMID 12968022).
  S-Adenosyl-L-methionine => 5'-Deoxy-5'-(methylthio)adenosine + 1-Aminocyclopropane-1-carboxylate; tissue seedling; inhibited by Aminoethoxyvinylglycine, Sinefungin; recombinant; pH 7.3, 30 °C; Ki(Sinefungin) 1.8e-06 M, concentration(S-Adenosyl-L-methionine) 3e-06 to 0.0002 M, Ki(Aminoethoxyvinylglycine) 3.7e-07 M, Km(S-Adenosyl-L-methionine) 2.3e-05 M, Vmax 3.35e-05 M s^-1 g^-1, kcat 1.87 s^-1
Arabidopsis thaliana: 1-aminocyclopropane-1-carboxylate synthase (EC 4.4.1.14), ACS7 (Q9STR4). Source: Biochemical diversity among the 1-amino-cyclopropane-1-carboxylate synthase isozymes encoded by the Arabidopsis gene family (PMID 12968022).
  S-Adenosyl-L-methionine => 5'-Deoxy-5'-(methylthio)adenosine + 1-Aminocyclopropane-1-carboxylate; tissue seedling; inhibited by Sinefungin, Aminoethoxyvinylglycine; recombinant; pH 8, 30 °C; Vmax 3.75e-06 M s^-1 g^-1, Ki(Aminoethoxyvinylglycine) 2.7e-08 M, kcat 0.19 s^-1, Ki(Sinefungin) 3.5e-07 M, Km(S-Adenosyl-L-methionine) 8.3e-06 M, concentration(S-Adenosyl-L-methionine) 3e-06 to 0.0002 M
Arabidopsis thaliana: 1-aminocyclopropane-1-carboxylate synthase (EC 4.4.1.14), ACS8 (Q9T065). Source: Biochemical diversity among the 1-amino-cyclopropane-1-carboxylate synthase isozymes encoded by the Arabidopsis gene family (PMID 12968022).
  S-Adenosyl-L-methionine => 1-Aminocyclopropane-1-carboxylate + 5'-Deoxy-5'-(methylthio)adenosine; tissue seedling; inhibited by Sinefungin, Aminoethoxyvinylglycine; recombinant; pH 8.2, 30 °C; Ki(Aminoethoxyvinylglycine) 1.9e-08 M, Vmax 3.972e-05 M s^-1 g^-1, Ki(Sinefungin) 1.5e-07 M, kcat 2.13 s^-1, Km(S-Adenosyl-L-methionine) 1.5e-05 M, concentration(S-Adenosyl-L-methionine) 3e-06 to 0.0002 M
Malus domestica: 1-aminocyclopropane-1-carboxylate synthase (EC 4.4.1.14), ACS-1 (P37821). Source: Expression of apple 1-aminocyclopropane-1-carboxylate synthase in Escherichia coli: kinetic characterization of wild-type and active-site mutant forms (PMID 7809054).
  S-Adenosyl-L-methionine => 5'-Deoxy-5'-(methylthio)adenosine + 1-Aminocyclopropane-1-carboxylate; cofactor Pyridoxal phosphate; rate law Michaelis-Menten; recombinant; pH 8.4, 25 °C; concentration(Pyridoxal phosphate) 1e-06 M, kcat 9.2 ± 0.3 s^-1, Km(S-Adenosyl-L-methionine) 1.2e-05 ± 1.5e-06 M, kcat/Km(S-Adenosyl-L-methionine) 0.81 ± 0.1 M^-1 s^-1, concentration(S-Adenosyl-L-methionine) 6e-05 M
  S-Adenosyl-L-methionine => 1-Aminocyclopropane-1-carboxylate + 5'-Deoxy-5'-(methylthio)adenosine; cofactor Pyridoxal phosphate
  S-Adenosyl-L-methionine => 5'-Deoxy-5'-(methylthio)adenosine + 1-Aminocyclopropane-1-carboxylate; cofactor Pyridoxal phosphate
Pichia pastoris: 1-aminocyclopropane-1-carboxylate synthase (EC 4.4.1.14).
  S-Adenosyl-L-methionine => 5'-Deoxy-5'-(methylthio)adenosine + 1-Aminocyclopropane-1-carboxylate; rate law Michaelis-Menten; pH 8.5, 25 °C; concentration(S-Adenosyl-L-methionine) 0.0001 M, kcat 0.0016 s^-1, concentration(unknown compound) 5e-06 M, concentration(S-Methyl-L-methionine) 0.03 M
Vigna radiata: 1-aminocyclopropane-1-carboxylate synthase (EC 4.4.1.14), ACS5 (Q01912). Source: Purification and characterization of 1-aminocyclopropane-1-carboxylate synthase from etiolated mung bean hypocotyls (PMID 3401016).
  S-Adenosyl-L-methionine => 1-Aminocyclopropane-1-carboxylate + 5'-Deoxy-5'-(methylthio)adenosine; tissue hypocotyl; pH 8, 30 °C; Km(S-Adenosyl-L-methionine) 5.5e-05 M, specific enz. activity 5.944e-09 mol s^-1 g^-1, concentration(S-Adenosyl-L-methionine) 0 to 0.0004 M